Rebamipide Predicted Metabolism Pathway (SMP0174834, PW176516)

Organism: Homo sapiens
Category: Metabolic

Description:
Metabolites of Rebamipide are predicted with biotransformer.

Proteins:
Cytochrome P450 3A4 (CYP3A4, P08684)

Compounds and other labels in the diagram:
Liver

References:
PMID 35536252, PMID 11181494, PMID 3460094, PMID 3267210